EIF3F: pathway-derived functional interactions
Reactome functional interaction network. Organism: Homo sapiens.

EIF3F is acted on by [activation, shared input] EIF5.
EIF3F is functionally linked, without direction, to [same complex, shared input] EIF1AX, EIF2S1, EIF2S2, EIF2S3, EIF4A1, EIF4A2, EIF4B, EIF4E, EIF4G1, EIF4H, FAU, PABPC1, RPL13A, RPS10, RPS11, RPS12, RPS13, RPS14, RPS15, RPS15A, RPS16, RPS17, RPS18, RPS19, RPS2, RPS20, RPS21, RPS23, RPS24, RPS25, RPS26, RPS27, RPS27A, RPS28, RPS29, RPS3, RPS3A, RPS4X, RPS4Y1, RPS5, RPS6, RPS7, RPS8, RPS9, RPSA.
EIF3F is functionally linked, without direction, to [same complex] EIF3A, EIF3B, EIF3C, EIF3D, EIF3E, EIF3G, EIF3H, EIF3I, EIF3J, EIF3K, EIF3L, EIF3M.